Curated chemical-gene interactions, Comparative Toxicogenomics Database
Organism: Rattus norvegicus

Interactions in context:
- the compound inhibits the reaction [Doxorubicin results in increased expression of TNF protein] (PMID 16242830)

Compound: certoparin (MeSH C403769)
